L-lysine biosynthesis via DAP pathway in Crocosphaera subtropica (strain ATCC 51142 / BH68) (Cyanothece sp. (strain ATCC 51142))

Class: Amino-acid biosynthesis

Sub-pathway: LL-2,6-diaminopimelate from (S)-tetrahydrodipicolinate (aminotransferase route)
Step 1 of 1: LL-diaminopimelate aminotransferase, gene dapL (cce_2605), UniProt B1WSG7, EC 2.6.1.83
  (2S,6S)-2,6-diaminopimelate + 2-oxoglutarate = (S)-2,3,4,5-tetrahydrodipicolinate + L-glutamate + H2O + H(+) [RHEA:23988]
  Cofactors: pyridoxal 5'-phosphate
  Evidence for the pathway: by sequence model
